Reaction: H2O + Gly-Pro-Ala <-> L-Alanine + Gly-Pro (SABIO-RK)

Lactococcus lactis subsp. cremoris: dipeptidyl-peptidase IV (EC 3.4.14.5). Source: Catalytic properties of X-prolyl dipeptidyl aminopeptidase from Lactococcus lactis subsp. cremoris nTR (PMID 1369485).
  - Gly-Pro-Ala + H2O => L-Alanine + Gly-Pro; rate law Michaelis-Menten; pH 8, 37 °C; concentration(Gly-Pro-Ala) 2.5e-05 to 0.005 M, concentration(unknown compound) 0.0001 M, kcat/Km(Gly-Pro-Ala) 2e+06 M^-1 s^-1, kcat 2180 s^-1, Km(Gly-Pro-Ala) 0.0011 M